D-erythritol 1-phosphate dehydrogenase
Rhea reaction RHEA:49620

Enzyme classification: EC 1.1.1.402, D-erythritol 1-phosphate dehydrogenase
Equation: D-erythritol 1-phosphate + NADP(+) = D-erythrulose 1-phosphate + NADPH + H(+)
Left side:
- D-erythritol 1-phosphate [D-erythritol 1-phosphate(2−)]: CHEBI:131849; formula C4H9O7P, charge -2; SMILES O=P([O-])([O-])OC[C@H](O)[C@H](O)CO
- NADP(+) [NADP(3−)]: CHEBI:58349; formula C21H25N7O17P3, charge -3; SMILES NC(=O)c1ccc[n+]([C@@H]2O[C@H](COP(=O)([O-])OP(=O)([O-])OC[C@H]3O[C@@H](n4cnc5c(N)ncnc54)[C@H](OP(=O)([O-])[O-])[C@@H]3O)[C@@H](O)[C@H]2O)c1
Right side:
- D-erythrulose 1-phosphate [D-erythrulose 1-phosphate(2−)]: CHEBI:131767; formula C4H7O7P, charge -2; SMILES O=C(COP(=O)([O-])[O-])[C@H](O)CO
- NADPH [NADPH(4−)]: CHEBI:57783; formula C21H26N7O17P3, charge -4; SMILES NC(=O)C1=CN([C@@H]2O[C@H](COP(=O)([O-])OP(=O)([O-])OC[C@H]3O[C@@H](n4cnc5c(N)ncnc54)[C@H](OP(=O)([O-])[O-])[C@@H]3O)[C@@H](O)[C@H]2O)C=CC1
- H(+) [hydron]: CHEBI:15378; formula H, charge 1; SMILES [H+]
Reaction SMILES (left to right): O=P([O-])([O-])OC[C@H](O)[C@H](O)CO.NC(=O)C1=CC=C[N+]([C@@H]2O[C@H](COP(=O)([O-])OP(=O)([O-])OC[C@H]3O[C@@H](N4C=NC5=C4N=CN=C5N)[C@H](OP(=O)([O-])[O-])[C@@H]3O)[C@@H](O)[C@H]2O)=C1>>O=C(COP(=O)([O-])[O-])[C@H](O)CO.NC(=O)C1=CN([C@@H]2O[C@H](COP(=O)([O-])OP(=O)([O-])OC[C@H]3O[C@@H](N4C=NC5=C4N=CN=C5N)[C@H](OP(=O)([O-])[O-])[C@@H]3O)[C@@H](O)[C@H]2O)C=CC1.[H+]
Status: approved, chemically balanced.
Cross-references: MetaCyc RXN-17768; KEGG R11341

Enzymes curated in Swiss-Prot (1 proteins, 1 organisms):
- Brucella abortus (strain 2308): eryB, D-erythritol 1-phosphate dehydrogenase (Q2YIQ2; experimental; PMID:163226, PMID:25453104)

Literature: PMID:25453104, PMID:163226, PMID:10708387
